Highly calcium permeable nicotinic acetylcholine receptors

Organism: Homo sapiens
Source: Reactome R-HSA-629597; GO: chemical synaptic transmission (GO:0007268)

Nicotinic acetylcholine receptors exhibit high influx of Ca2+, the degree of Ca2+ permeability is dependent on the subunit composition; homomeric acetylcholine receptors containing aplha 7 subunits allow maximum Ca2+ influx followed by receptors containing alpha3 beta2 alpha5 or alpha3 beta4 alpha5.
PMID: 14670366

Part of: Presynaptic nicotinic acetylcholine receptors

Steps in order:

Reaction 1: Binding of acetylcholine to highly calcium permeable acetylcholine receptors
Equation: Highly calcium permeable nicotinic acetylcholine receptors [plasma membrane] + AcCho [extracellular region] → 0-acteylcholine bound to calcium permeable nictonic acteylcholine receptor complex [plasma membrane]
Nicotinic acetylcholine receptors bind two molecules of ligand, acetylcholine, in the alpha beta interface in receptors containing heteromeric subunits or in the interface of 2 aplha subunits in receptors containing homomeric subunits.
Where:
  Highly calcium permeable nicotinic acetylcholine receptors = any of Acetylcholine Receptors alpha4(3)-beta2(2), Acetylcholine Receptor (homomeric), Acetylcholine receptor alpha3-beta2-aplha5, Acetylcholine receptor alpha3-beta4-apha5, Acetylcholine receptor alpha6 beta3 beta4, Acetylcholine receptors alpha2(3) beta3(2), acetylcholine receptor alpha6 aplha4 beta3
  Acetylcholine Receptors alpha4(3)-beta2(2) = complex of 2 CHRNB2, 3 CHRNA4
  Acetylcholine Receptor (homomeric) = complex of 5 CHRNA1
  Acetylcholine receptor alpha3-beta2-aplha5 = complex of CHRNB2, CHRNA5, CHRNA3
  Acetylcholine receptor alpha3-beta4-apha5 = complex of CHRNA5, CHRNB4, CHRNA3
  Acetylcholine receptor alpha6 beta3 beta4 = complex of CHRNB3, CHRNB4, CHRNA6
  Acetylcholine receptors alpha2(3) beta3(2) = complex of 2 CHRNB3, 3 CHRNA2
  acetylcholine receptor alpha6 aplha4 beta3 = complex of CHRNA4, CHRNB3, CHRNA6
  AcCho = acetylcholine
  0-acteylcholine bound to calcium permeable nictonic acteylcholine receptor complex = complex of Highly calcium permeable nicotinic acetylcholine receptors, AcCho
PMID: 19059502
Leads to: step 2

Reaction 2: Activation of highly calcium permeable nicotinic acetylcholine receptors
Equation: Ca2+ [extracellular region] → Ca2+ [cytosol]
Catalysed by: 0-acteylcholine bound to calcium permeable nictonic acteylcholine receptor complex [plasma membrane], ligand-gated monoatomic ion channel activity
Nicotinic acetylcholine receptors are activated upon ligand binding which opens the acetylcholine channels and permits Ca2+ and Na+ ion influx depending on the subunit composition and stoichiometry of the subunits. The ratio of Ca2+ to Na+ ion influx varies making the receptors either highly Na+ permeable or Ca2+ permeable.
PMID: 10945867, 12810063

Members (9): CHRNA1, CHRNA2, CHRNA3, CHRNA4, CHRNA5, CHRNA6, CHRNB2, CHRNB3, CHRNB4